Pathway figure: Epidemiological and histological findings implicate matrix Gla protein in diastolic left ventricular dysfunction
Paper: Epidemiological and histological findings implicate matrix Gla protein in diastolic left ventricular dysfunction. Fang-Fei Wei, et al. PLoS One. 2018;13(3):e0193967. PMC5846787, Fig 9
Text mining of the figure suggests these Homo sapiens genes: GDF1, BMP10, BMP8A, GDF2, PC, BMP6, BMP7, GDF6, GDF5, BMP15, GDF3, GDF7, MGP, BMP1, VIT, BMP3, BMP8B, BMP5, BMP2, BMP4

Caption: Cardiomyocytes, interstitial, endothelial and vascular smooth muscle cells of the human heart express MGP. Step 1: After translation in the endoplasmatic reticulum (ER), vitamin K activates MGP by stimulating γ-carboxylation. Step 2: Carboxylated desphospho-MGP (dp-cMGP) can sequesters intracellular calcium, thereby providing protection against injury caused by calcium deposition. Step 3: A Golgi-associated casein kinase phosphorylates the serine residues of dp-cMGP to p-cMGP, thereby facilitating secretion. Step 4: p-cMGP is secreted into the extracellular matrix or the circulation to inhibit soft tissue calcification, vascular smooth muscle cell (VSMC) trans-differentiation into osteochondrogenic progenitor cells (OPC) and signaling via the BMP (bone morphogenetic protein) pathway. Step 5: Inactive desphospho-uncarboxylated MGP (dp-ucMGP), a biomarker reflecting poor vitamin K status, escapes from cells into the blood stream, but does not inhibit calcification.
